C11orf68 (chromosome 11 open reading frame 68)
Signalling relations curated in SPIKE. Organism: Homo sapiens.

Interacts with: SH3GL3 (Y2H) [PMID 16169070, 17145710]; EIF4H (Y2H) [PMID 16189514, 17145710]